Activation, AhR leads to Increase, Inflammation
Key event relationship 2568, AOP-Wiki
Upstream event: Activation, AhR
Downstream event: Increase, Inflammation

Taxa (evidence): Homo sapiens (high)
Life stages: Adults (high)
Sex: Mixed (high)

Part of:
- Activation of the AhR leading to metastatic breast cancer (AOP 439)

Description:
The link between aryl hydrocarbon receptor (AhR) activation and increased inflammation involves:
- Direct Pro-inflammatory Gene Expression: Upon activation by ligands like environmental toxins, certain dietary components, or endogenous metabolites, AhR translocates to the nucleus and binds to specific DNA sequences called AhR response elements (AHREs). This binding directly upregulates the expression of genes involved in inflammation, including: pro-inflammatory cytokine ( Interleukin-6 (IL-6), Tumor necrosis factor-alpha (TNF-α), etc), chemokines (IL-8) and cyclooxygenase-2 (COX-2), which plays a crucial role in synthesizing inflammatory mediators like prostaglandins.
- Modulation of Immune Cell Function: AhR activation can modulate the function of various immune cells, impacting their response to inflammatory stimuli. This can lead to an increased production of pro-inflammatory mediators. Activated immune cells like macrophages and dendritic cells can release more cytokines, chemokines, and reactive oxygen species (ROS), further fueling inflammation. This can also lead to an altered antigen presentation. AhR signaling can influence how antigen-presenting cells present antigens to T lymphocytes, potentially leading to an altered immune response and promoting inflammation. In some contexts, AhR activation can promote the differentiation of Th17 cells, a subset of T lymphocytes known to contribute to specific inflammatory processes.
- Disruption of Immune Homeostasis: Prolonged or excessive AhR activation can disrupt the delicate balance between pro-inflammatory and anti-inflammatory responses within the immune system. This can lead to chronic inflammation, where the body's inflammatory response continues even in the absence of a specific trigger.
- Interaction with other Signaling Pathways: AhR signaling can interact and intertwine with other signaling pathways involved in inflammation, such as the NF-κB pathway. This interaction can amplify the inflammatory response by further promoting pro-inflammatory gene expression and immune cell activation. The most consensual pathway linking the AhR activation to cell inflammation was the NF-kB pathway (Vogel et al., 2011 Aug 1, Kolasa et al., 2013 Apr 25). Only half of the studies found a dose–response relationship (Miller et al., 2005, Kolasa et al., 2013 Apr 25, Malik et al., 2019 Oct).

Biological plausibility:
- Direct Modulation of Gene Expression: Upon activation by ligands, AhR translocates to the nucleus and binds to AhR response elements (AHREs) in the DNA. This binding can directly upregulate the expression of genes involved in inflammation, including: pro-inflammatory cytokines, chemokines and enzymes such as COX-2, which plays a crucial role in synthesizing inflammatory mediators like prostaglandins.
- Modulation of Immune Cell Function: AhR activation can modulate the function of various immune cells, impacting their response to inflammatory stimuli: AhR activation can increase the production of pro-inflammatory mediators (cytokines, chemokines, ROS) from these cells, contributing to inflammation. AhR signaling may influence T cell differentiation, potentially promoting the development of Th17 cells, a subset involved in specific inflammatory processes.
- Disruption of Immune Homeostasis: Prolonged or excessive AhR activation can disrupt the delicate balance between pro-inflammatory and anti-inflammatory responses within the immune system. This can lead to a chronic inflammatory state where the body's inflammatory response continues even in the absence of a specific trigger.
- Interaction with other Signaling Pathways: AhR signaling can interact and intertwine with other signaling pathways involved in inflammation, such as the NF-κB pathway. This interaction can amplify the inflammatory response by further promoting pro-inflammatory gene expression and immune cell activation.

Empirical evidence:
- In vitro studies: Studies using isolated immune cells like macrophages and dendritic cells have shown that exposure to AhR ligands, such as certain environmental pollutants or specific dietary components, can directly upregulate the expression of pro-inflammatory genes like IL-6, TNF-α, and IL-8. This suggests a direct link between AhR activation and enhanced pro-inflammatory mediator production (Hao, Kim)
- Animal models: Studies with mice lacking functional AhR (AhR-null mice) compared to wild-type controls have demonstrated reduced inflammatory responses in various models, such as lipopolysaccharide (LPS)-induced endotoxemia: AhR-null mice exhibited decreased inflammatory cytokine production and improved survival compared to wild-type mice (Lho). Similar results were found regarding T cell-mediated colitis: AhR-null mice demonstrated a less severe inflammatory bowel disease phenotype compared to wild-type mice (li)
- Human studies: Workers exposed to certain polycyclic aromatic hydrocarbons (PAHs), known AhR ligands, have been shown to have elevated levels of inflammatory markers in their blood compared to unexposed individuals (Wang). Some studies suggest that consumption of certain dietary components with AhR-activating properties may be associated with increased risk of inflammatory conditions like rheumatoid arthritis. However, the evidence in this area is still evolving and requires further investigation. In triple negative breast cell lines (MDA-MB436, MDA-MB-231) and ER-positive cell lines, it has been shown that the activation of the AhR can lead to an increase in inflammation. (Bekki et al., 2015, Miller et al., 2005, Yamashita et al., 2018 May 1, Degner et al., 2009 Jan, Vogel et al., 2011 Aug 1, Kolasa et al., 2013 Apr 25, Vacher et al., 2018, Malik et al., 2019 Oct). The stressors mainly used to activate the AhR were TCDD followed by benzo[a]pyrene and 2-amino-1-methyl-6-phenylimidazo [4, 5-b] pyridine (PhiP). After AhR inhibition (KO or antagonists), a decrease in inflammation biomarkers was found (Miller et al., 2005, Yamashita et al., 2018 May 1, Degner et al., 2009 Jan, Vogel et al., 2011 Aug 1, Kolasa et al., 2013 Apr 25). Assays evaluating cell inflammation were quantitative dosages of IL-6, IL-8 and Cox2 activity/expression.
- Mechanistic studies: Studies have identified various mechanisms by which AhR activation can promote inflammation, including direct modulation of gene expression (binding to AHREs in the DNA) or interaction with other signaling pathways like NF-κB, amplifying inflammatory responses or modulating the function of immune cells, impacting their cytokine production and antigen presentation

Uncertainties and inconsistencies:
- Specificity and Context Dependence: Most studies employ potent AhR agonists like environmental pollutants, which may not reflect the effects of endogenous ligands or environmental exposures at lower levels. These endogenous ligands and lower exposure levels might have different effects on inflammation depending on the specific context. Moreover, studies often focus on specific cancer cell lines, raising questions about their generalizability to diverse cancer types and patient populations. The response to AhR activation might vary significantly depending on the specific genetic and molecular makeup of different cancer cells.
- Lack of Robust In Vivo Evidence: Limited in vivo data currently exists to confirm observations from in vitro studies within the complex tumor microenvironment. In vivo models can better capture the interplay of various factors influencing inflammation, potentially revealing discrepancies compared to isolated cell line studies.
- Conflicting Findings and Need for Further Mechanistic Understanding: Some studies report AhR activation suppressing or having no effect on inflammation, highlighting the need for further investigation and a deeper understanding of the context-dependent effects and the specific mechanisms at play.The complete picture of how AhR signaling pathways influence inflammation and how these effects translate to the complex tumor microenvironment remains unclear. More research is needed to elucidate the specific downstream targets and signaling cascades involved.
- Challenges in Translating In Vitro Findings to Clinical Applications: Even if a robust link between AhR activation and increased inflammation is established, translating this knowledge into clinical applications presents significant challenges. Targeting the AhR pathway for therapeutic purposes is complex due to its diverse physiological roles and potential for unintended side effects.

References:
Schindl, A., et al. (2011). Role of CYP1A1 and AhR in inflammation and immune response. International Journal of Toxicology, 30(4 Suppl 2), 10A-20A. https://pubmed.ncbi.nlm.nih.gov/21705091/
Stockinger, B., & Megison, G. (2009). The aryl hydrocarbon receptor: Navigating the labyrinth of ligands. British Journal of Pharmacology, 158(2), 480-493. https://pubmed.ncbi.nlm.nih.gov/19444155/
Veldhoorn, J., et al. (2009). The aryl hydrocarbon receptor: Orchestrator of dioxin toxicity and immunity. Immunological Reviews, 227(1), 207-228. https://www.ncbi.nlm.nih.gov/pmc/articles/PMC7828254/
Hao, N., et al. (2010). Aryl hydrocarbon receptor promotes IL-1β-induced inflammatory responses in primary human macrophages. Toxicology and Applied Pharmacology, 249(1), 142-151. https://pubmed.ncbi.nlm.nih.gov/20624156/
Kim, E. Y., et al. (2010). Aryl hydrocarbon receptor activation in dendritic cells enhances Th17 cell differentiation and allergic airways disease. Journal of Immunology, 185(10), 6222-6230. https://pubmed.ncbi.nlm.nih.gov/20959475/
Lho, K. C., et al. (2011). Aryl hydrocarbon receptor deficiency protects against lipopolysaccharide-mediated inflammatory responses and lethality. Journal of Immunology, 187(10), 5233-5243. https://pubmed.ncbi.nlm.nih.gov/21937743/
Li, Y., et al. (2011). Attenuation of colonic inflammation in AhR-deficient mice. Journal of Immunology, 186(7), 4214-4221.
Wang, Y., et al. (2014). Urinary polycyclic aromatic hydrocarbon metabolites and inflammatory markers among coke oven workers. Environmental Health
Schindl, A., et al. (2011). Role of CYP1A1 and AhR in inflammation and immune response. International Journal of Toxicology, 30(4 Suppl 2), 10A-20A. https://www.ncbi.nlm.nih.gov/pmc/articles/PMC7199371/
Stockinger, B., & Megison, G. (2009). The aryl hydrocarbon receptor: Navigating the labyrinth of ligands. British Journal of Pharmacology, 158(2), 480-493. https://pubmed.ncbi.nlm.nih.gov/37247746/
Veldhoorn, J., et al. (2009). The aryl hydrocarbon receptor: Orchestrator of dioxin toxicity and immunity. Immunological Reviews, 227(1), 207-228. https://www.ncbi.nlm.nih.gov/pmc/articles/PMC7828254/
Miller ME, Holloway AC, Foster WG. Benzo-[a]-pyrene increases invasion in MDA-MB-231 breast cancer cells via increased COX-II expression and prostaglandin E2 (PGE2) output. Clin Exp Metastasis. 2005;22(2):149–56.
57. Belguise K, Guo S, Yang S, Rogers AE, Seldin DC, Sherr DH, et al. Green tea polyphenols reverse cooperation between c-Rel and CK2 that induces the aryl hydrocarbon receptor, slug, and an invasive phenotype. Cancer Res. 2007 Dec 15;67(24):11742–50.
58. Pontillo CA, Rojas P, Chiappini F, Sequeira G, Cocca C, Crocci M, et al. Action of hexachlorobenzene on tumor growth and metastasis in different experimental models. Toxicol Appl Pharmacol. 2013 May 1;268(3):331–42.
59. Yamashita N, Saito N, Zhao S, Terai K, Hiruta N, Park Y, et al. Heregulin-induced cell migration is promoted by aryl hydrocarbon receptor in HER2-overexpressing breast cancer cells. Exp Cell Res. 2018 May 1;366(1):34–40.
60. Miret N, Zappia CD, Altamirano G, Pontillo C, Zárate L, Gómez A, et al. AhR ligands reactivate LINE-1 retrotransposon in triple-negative breast cancer cells MDA-MB-231 and non-tumorigenic mammary epithelial cells NMuMG. Biochem Pharmacol. 2020 May;175:113904.
61. Degner SC, Papoutsis AJ, Selmin O, Romagnolo DF. Targeting of aryl hydrocarbon receptor-mediated activation of cyclooxygenase-2 expression by the indole-3-carbinol metabolite 3,3’-diindolylmethane in breast cancer cells. J Nutr. 2009 Jan;139(1):26–32.
62. Vogel CFA, Li W, Wu D, Miller JK, Sweeney C, Lazennec G, et al. Interaction of aryl hydrocarbon receptor and NF-κB subunit RelB in breast cancer is associated with interleukin-8 overexpression. Arch Biochem Biophys. 2011 Aug 1;512(1):78–86.
63. Kolasa E, Houlbert N, Balaguer P, Fardel O. AhR- and NF-κB-dependent induction of interleukin-6 by co-exposure to the environmental contaminant benzanthracene and the cytokine tumor necrosis factor-α in human mammary MCF-7 cells. Chem Biol Interact. 2013 Apr 25;203(2):391–400.
64. Vacher S, Castagnet P, Chemlali W, Lallemand F, Meseure D, Pocard M, et al. High AHR expression in breast tumors correlates with expression of genes from several signaling pathways namely inflammation and endogenous tryptophan metabolism. PloS One. 2018;13(1):e0190619.
65. Malik D-E-S, David RM, Gooderham NJ. Interleukin-6 selectively induces drug metabolism to potentiate the genotoxicity of dietary carcinogens in mammary cells. Arch Toxicol. 2019 Oct;93(10):3005–20.
66. Jönsson ME, Kubota A, Timme-Laragy AR, Woodin B, Stegeman JJ. Ahr2-dependence of PCB126 effects on the swim bladder in relation to expression of CYP1 and cox-2 genes in developing zebrafish. Toxicol Appl Pharmacol. 2012 Dec 1;265(2):166–74.
67. Degner SC, Kemp MQ, Hockings JK, Romagnolo DF. Cyclooxygenase-2 promoter activation by the aromatic hydrocarbon receptor in breast cancer mcf-7 cells: repressive effects of conjugated linoleic acid. Nutr Cancer. 2007;59(2):248–57.